Reaction: H2O + 2 2,6-Dichloroindophenol + 1,1-Dimethoxydecane <-> Unknown + 2 Reduced 2,6-dichlorophenolindophenol (SABIO-RK)

Desulfovibrio gigas: aldehyde dehydrogenase (FAD-independent) (EC 1.2.99.7), mop (Q46509). Source: Kinetic behavior of Desulfovibrio gigas aldehyde oxidoreductase encapsulated in reverse micelles (PMID 12890482).
  2,6-Dichloroindophenol + 1,1-Dimethoxydecane + H2O => Unknown + Reduced 2,6-dichlorophenolindophenol; rate law Michaelis-Menten; pH 8, 25 °C; concentration(2,6-Dichloroindophenol) 3.5e-05 M, concentration(unknown compound) 2e-08 to 5.2e-08 M, concentration(1,1-Dimethoxydecane) 0.0001 M, kcat 1.19 ± 0.07 s^-1
  2,6-Dichloroindophenol + H2O + 1,1-Dimethoxydecane => Reduced 2,6-dichlorophenolindophenol + Unknown; rate law Michaelis-Menten; pH 8, 25 °C; kcat 1.22 ± 0.07 s^-1, concentration(2,6-Dichloroindophenol) 3.5e-05 M, concentration(unknown compound) 2e-08 to 5.2e-08 M, concentration(1,1-Dimethoxydecane) 0.0001 M